MNXR143782: reaction in the MetaNetX namespace

Reaction: D-sorbitol 6-phosphate (MNXM1104463) + NAD(P) (MNXM137) = NAD(P)H (MNXM162231) + L-sorbose 1-phosphate (MNXM722989)
Not balanced or not checked.
Compounds:
- D-sorbitol 6-phosphate (MNXM1104463; chebi:60084), C6H13O9P, charge -2, SMILES O=P([O-])([O-])OC[C@@H](O)[C@@H](O)[C@H](O)[C@@H](O)CO
- NAD(P) (MNXM137; metacycM:NAD-P-OR-NOP), C21H25N7O14P2*, charge -1, SMILES [*]O[C@@H]1[C@H](O)[C@@H](COP(=O)([O-])OP(=O)([O-])OC[C@H]2O[C@@H]([N+]3=CC=CC(C(N)=O)=C3)[C@H](O)[C@@H]2O)O[C@H]1N1C=NC2=C(N)N=CN=C21
- NAD(P)H (MNXM162231; metacycM:NADH-P-OR-NOP), C21H26N7O14P2*, charge -2, SMILES [*]O[C@@H]1[C@H](O)[C@@H](COP(=O)([O-])OP(=O)([O-])OC[C@H]2O[C@@H](N3C=CCC(C(N)=O)=C3)[C@H](O)[C@@H]2O)O[C@H]1N1C=NC2=C1N=CN=C2N
- L-sorbose 1-phosphate (MNXM722989; chebi:38342), C6H13O9P, charge 0, SMILES O=C(COP(=O)(O)O)[C@@H](O)[C@H](O)[C@@H](O)CO
EC numbers: 1.1.1

The same reaction in each source database:
- MetaCyc R262-RXN: NAD(P)H + keto-L-sorbose 1-phosphate + H+ <=> NAD(P)+ + D-sorbitol 6-phosphate
